An enzyme

[Reaction]
* Hg + NADP+ + H+ = Hg2+ + NADPH

[Reactions in KEGG]
* Hg + NADP+ + H+ <=> Mercury(2+) + NADPH (R02807)

[Substrates]
* Hg; NADP+; H+

[Products]
* Hg2+; NADPH

Name of this enzyme: mercury(II) reductase
EC 1.16.1.1
Class: Oxidoreductases > Oxidizing metal ions > With NAD+ or NADP+ as acceptor
Systematic name: Hg:NADP+ oxidoreductase
Also called: mercuric reductase; mercurate(II) reductase; mercuric ion reductase; mercury reductase; reduced NADP:mercuric ion oxidoreductase; mer A

[Comment]
* A dithiol enzyme.

[Orthologs]
* mercuric reductase (merA, K00520)

[History]
* EC 1.16.1.1 created 1984

[References]
* Fox B and Walsh CT. Mercuric reductase. Purification and characterization of a transposon-encoded flavoprotein containing an oxidation-reduction-active disulfide. J Biol Chem 257:2498-503 (1982) PMID:6277900
* Fox BS and Walsh CT. Mercuric reductase: homology to glutathione reductase and lipoamide dehydrogenase. Iodoacetamide alkylation and sequence of the active site peptide. Biochemistry 22:4082-8 (1983) PMID:6412751
